phenylphenalenone biosynthesis

Organisms with evidence: Musa acuminata, Anigozanthos preissii, Wachendorfia thyrsiflora
Source: PlantCyc 17.0

Reaction steps:
1. H+ + (E)-cinnamoyl-CoA + 4-coumaroyl-diketide => (1E,6E)-1-(4-hydroxyphenyl)-7-phenylhepta-1,6-diene-3,5-dione + coenzyme A + CO2 (RXN-11255)
   no enzyme is linked to this step in the database
2. (1E,6E)-1-(4-hydroxyphenyl)-7-phenylhepta-1,6-diene-3,5-dione + a reduced two electron carrier => (4E,6E)-1-(4-hydroxyphenyl)-7-phenylhepta-4,6-dien-3-one + H2O + an oxidized electron carrier (RXN-11253)
   no enzyme is linked to this step in the database
3. (4E,6E)-1-(4-hydroxyphenyl)-7-phenylhepta-4,6-dien-3-one => 1-phenyl-7-(3,4-dihydroxyphenyl)-hepta-1,3-dien-5-one (RXN-11251)
   no enzyme is linked to this step in the database
4. 1-phenyl-7-(3,4-dihydroxyphenyl)-hepta-1,3-dien-5-one => lachnanthocarpone (RXN-11247)
   no enzyme is linked to this step in the database
5. lachnanthocarpone => anigorufone (RXN-11248)
   no enzyme is linked to this step in the database
6. anigorufone => methoxyanigorufone (RXN-11256)
   no enzyme is linked to this step in the database
7. H+ + (E)-4-coumaroyl-CoA + malonyl-CoA => 4-coumaroylacetyl-CoA + coenzyme A + CO2 (EC 2.3.1.218; RXN-11220)
   enzyme: p-coumaroyl-diketide-CoA synthase [Curcuma longa], encoded by DCS; evidence: PMID 19258320, 12636085. Note: The diketide synthase enzyme was identified while searching for type III polyketide synthases and its substrate specificity was determined through in vitro experiments.The enzyme appears to prefer feruloyl-CoA. It can also accept p-coumaroyl-CoA, but it does not appear to act on cinnamoyl-CoA at all in vitro. Enzymatic assays performed using feruloyl-CoA indicated that DCS behaves like an allosteric enzyme that has homotropic activation properties. Kinetic analyses were performed based in these allosteric properties. The DCS transcript is expressed both in the leaves and rhizomes of Curcuma longa though the levels are higher in the rhizome which is consistent with the elevated levels of curcurminoids detected there. Type III polyketide synthases are generally homodimers of ketosynthase, but the dimerization of DCS has not been directly investigated to date. DCS has the canonical Cys-Asn-His catalytic triad found in other members of this enzyme family.
   enzyme: p-coumaroyl-diketide-CoA synthase [Wachendorfia thyrsiflora], encoded by PKS1; evidence: PMID 16496097. Note: This enzyme, involved in phenylphenalenone biosynthesis, was identified using a targeted sequence-based search in this species of plants (Wachendorfia thyrsiflora), because it produces high levels of phenylphenalenones but no other compounds known to be formed through similar enzymatic activities. In vitro assays revealed a broad substrate specificity for this protein. For instance, it could act on aromatic and aliphatic CoA esters including unsaturated phenylpropanoid-CoA esters. The best substrate appeared to be 4-coumaroyl-CoA. The enzyme could catalyze the condensation of this starter with one or two molecules of malonyl-CoA, but the former was favored (~80%). This would be consistent with the enzyme performing the first step in a parsimonious phenylphenalenone biosynthesis pathway. There is still a question about whether PKS1 also has the ability to catalyze the diarylheptanoid synthesis condensation, the third step in the phenylphenalenone biosynthesis pathway. Researchers attempted to incubate the enzyme with the putative substrates of this reaction, namely an artifical NAC-diketide substrate and phenylpropanoid-CoA esters, but no products were obtained in vitro. So, it seems likely that this second condensation is carried out by another enzyme. However, PKS1's ability to perform this reaction cannot be conclusively ruled out. If PKS1 did catalyze both reactions, it would require an ordered switch of chain extenders between successive reactions.
8. 4-coumaroylacetyl-CoA + H2O => 4-coumaroyl-diketide + coenzyme A + H+ (RXN-11254)
   no enzyme is linked to this step in the database

Genes (2): DCS, PKS1

Identifier: PWY-6438
Pathway class: Polyketide Biosynthesis
Expected taxonomic range: Musaceae; Pontederiaceae; Haemodoraceae
References: PMID 10703053, 16496097, 15105102

Summary:
General Background Phenylphenalenones are polycyclic aromatic diarylheptanoids. Several specific compounds within this class have been shown to be involved in plant defense, particularly in the Haemodoraceae and Musaceae families of species [PMID 16496097]. In addition, anigorufone and methoxyanigorufone, two compounds produced by this pathway, were recently shown to have leishmanicidal activity against human protozoal parasites from the genus Leishmania that cause a diseases known as leishmaniasis that can affect more than 12 million people annually [PMID 15105102]. About This Pathway Radiotracer experiments have been performed to elucidate the compounds and reactions that give rise to phenylphenalenones [PMID 11129580] and have shown that a diarylheptanoid is an intermediate in the biosynthesis of these secondary metabolites. The specific details of many steps in the pathway have not been firmly established, but there is strong support for the idea that the pathway is derived from phenylpropanoid biosynthesis [PMID 16496097]. The putative pathway depicted in this diagram is also based on evidence from the characterization of a p-coumaroyl-diketide-CoA synthase from Wachendorfia thyrsiflora that likely catalyzes one or more of the first few steps required for the formation of the diarylheptanoid intermediate. There is stronger experimental support for the assignment of PKS1 to the first reaction and additional work will be required to determine whether it can also catalyze the second condensation reaction or whether another enzyme performs this function [PMID 16496097]. The last few steps in the pathway are also hypothetical and more than one set of reactions have been proposed immediately upstream of anigorufone production. The steps shown in the diagram appear to be more likely based on a biomimetic synthesis that involves an interamolecular Diels-Alder reaction, but another set of hypothetical reactions ((1) and (2)) remains a formal possibility [PMID 10703053].
